Microarray Analysis of Cell Cycle Gene Expression in Adult Human Corneal Endothelial Cells
Microarray Analysis of Cell Cycle Gene Expression in Adult Human Corneal Endothelial Cells. Binh Minh Ha Thi, et al. PLoS One. 2014;9(4):e94349. PMC3991635, F4

Graphic representation of the presence/absence of gene expression on KEGG cell cycle pathway using GenMAPP version 2.1 (http://www.genmapp.org/).

Candidate Homo sapiens genes, from OCR of the figure and alias matching: EP300, BUB1, TGFB1, ESPL1, ATR, MDM2, PRKDC, BUB3, GSK3B, ATM, MPEG1, SMAD3, PTTG2, SMAD4, SKP2, TP53, RB1, PTTG1, BUB1B, CHEK1, APC2, MAD1L1, APC, CHEK2, MAD2L1, CDKN2B, CDKN1B, GADD45A, YWHAG, CDC20, MAD2L2, CDKN1C, PCNA, CDC25C, CDC25A, CCND1, CCND3, CCND2, CDC25B, CCNE2, CCNA1, CCNB1, CCNA2, CCNE1, CCNB2, CCNH, CDK4, CDK2, CCNB3, CDK6, PLK1, CDC6, CDH1, ABL1, WEE1, PKMYT1, RBL1, CDC14A, CDC14B, CDC7, TFDP1, TBC1D8, SET, UBE2F
